Curated chemical-gene interactions, Comparative Toxicogenomics Database
Organism: Rattus norvegicus

The compound results in increased expression of mRNA:
- Htr1a, Htr2a, Htr2c, Slc6a4 (PMID 18650020)
- Creb1 (PMID 8601816)
- Drd1 (PMID 16499906)
- Rnf103 (PMID 11071867)
- Serpini1 (PMID 16637596)
- Tph2 (PMID 11901216)

The compound results in decreased expression of mRNA:
- Cyp11a1, Cyp17a1, Cyp21a1, Hsd3b1, Star (PMID 29850907)
- Fos (PMID 7612155)

The compound results in increased expression of protein:
- Lhb (PMID 29850907)
- Tph2 (PMID 11901216)

The compound results in increased expression of mRNA alternative form:
- Hspa8 (PMID 10425221)

The compound results in increased expression of protein alternative form:
- Hspa8 (PMID 10425221)

The compound results in decreased activity of protein:
- Irs1 (PMID 17728140)

The compound results in decreased expression of protein:
- Slc6a4 (PMID 12151556)

The compound results in increased activity of protein:
- Tph2 (PMID 11901216)

Interactions in context:
- the compound inhibits the reaction [INS protein results in increased phosphorylation of and results in increased activity of AKT1 protein] (PMID 17728140)
- Nitric Oxide promotes the reaction [the compound inhibits the reaction [3-nitropropionic acid results in decreased activity of CAT protein]] (PMID 20305041)
- the compound inhibits the reaction [3-nitropropionic acid results in decreased activity of CAT protein] (PMID 20305041)
- [Estradiol co-treated with the compound] affects the expression of HTR1A mRNA (PMID 18650020)
- [Estradiol co-treated with the compound] affects the expression of HTR2A mRNA (PMID 18650020)
- Estradiol promotes the reaction [the compound results in increased expression of HTR2A mRNA] (PMID 18650020)
- [Estradiol co-treated with the compound] affects the expression of HTR2C mRNA (PMID 18650020)
- Estradiol promotes the reaction [the compound results in increased expression of HTR2C mRNA] (PMID 18650020)
- the compound affects the reaction [INS protein affects the phosphorylation of IRS1 protein] (PMID 17728140)
- [the compound binds to 2-Hydroxypropyl-beta-cyclodextrin] inhibits the reaction [Alloxan results in decreased expression of INS1 protein] (PMID 26593071)
- the compound inhibits the reaction [Alloxan results in decreased expression of INS1 protein] (PMID 26593071)
- 2-(2-amino-3-methoxyphenyl)-4H-1-benzopyran-4-one inhibits the reaction [the compound results in increased phosphorylation of and results in increased activity of MAPK1 protein] (PMID 17728140)
- the compound results in increased phosphorylation of and results in increased activity of MAPK1 protein (PMID 17728140)
- 2-(2-amino-3-methoxyphenyl)-4H-1-benzopyran-4-one inhibits the reaction [the compound results in increased phosphorylation of and results in increased activity of MAPK3 protein] (PMID 17728140)
- the compound results in increased phosphorylation of and results in increased activity of MAPK3 protein (PMID 17728140)
- pyrazolanthrone inhibits the reaction [the compound results in increased phosphorylation of and results in increased activity of MAPK8 protein] (PMID 17728140)
- the compound results in increased phosphorylation of and results in increased activity of MAPK8 protein (PMID 17728140)
- the compound results in increased phosphorylation of and results in increased activity of RPS6KB1 protein (PMID 17728140)
- Sirolimus inhibits the reaction [the compound results in increased phosphorylation of and results in increased activity of RPS6KB1 protein] (PMID 17728140)
- [Estradiol co-treated with the compound] affects the expression of SLC6A4 mRNA (PMID 18650020)
- Estradiol promotes the reaction [the compound results in increased expression of SLC6A4 mRNA] (PMID 18650020)
- [the compound results in decreased expression of SLC6A4 protein] which results in decreased metabolism of Selective Serotonin Reuptake Inhibitors (PMID 12151556)
- N-(2-(4-bromocinnamylamino)ethyl)-5-isoquinolinesulfonamide inhibits the reaction [the compound results in increased expression of TPH2 mRNA] (PMID 11901216)

Effects on cell and tissue processes:
- the compound results in increased negative regulation of steroid biosynthetic process, in Testis (PMID 29850907)
- the compound results in increased negative regulation of steroid biosynthetic process, in Adrenal Glands (PMID 29850907)
- the compound results in increased positive regulation of luteinizing hormone secretion, in Plasma (PMID 29850907)
- the compound inhibits the reaction [Phenylephrine results in increased vasoconstriction], in Aorta (PMID 15770431)
- the compound inhibits the reaction [Potassium Chloride results in increased vasoconstriction], in Aorta (PMID 15770431)
- the compound inhibits the reaction [Serotonin results in increased vasoconstriction], in Aorta (PMID 15770431)
- the compound results in increased vasodilation, in Coronary Vessels (PMID 15770431)

Compound: Sertraline (MeSH D020280)
